Pathway figure: Polysaccharide from Atractylodes macrocephala Koidz binding with zinc oxide nanoparticles: Characterization, immunological effect and mechanism
Paper: Polysaccharide from Atractylodes macrocephala Koidz binding with zinc oxide nanoparticles: Characterization, immunological effect and mechanism. Ruonan Bo, et al. Front Nutr. 2022;9:992502. PMC9520191, F10
Possible Homo sapiens genes, matched automatically to the figure's text: TIRAP, MYD88, TLR4, IL1B, CD86, CD80

Caption: Schematic illustration depicts that a new approach was carried out to bind AMP with ZnONPs as an immunostimulator. AMP-ZnONPs could significantly activate RAW264.7 cells by TLR4/MyD88/NF-κB signaling pathway to improve its immune function. Therefore, AMP-ZnONPs remarkably enhanced phagocytosis, the release of NO, cytokines and the costimulatory molecules of RAW264.7 cells.
